Relations of Homo sapiens TDRD12 in Comparative Toxicogenomics Database, through Pathway Commons
Pathway Commons computed the links between genes from records about chemicals. Many just mean that two genes share a chemical or a treatment in the cited papers.

TDRD12 has its expression controlled by NOG [PMID 27188386].
TDRD12 is affected by aristolochic acid A [PMID 33212167]; dorsomorphin [PMID 27188386]; entinostat [PMID 26272509, 27188386]; lead(0) [PMID 19921347]; valproic acid [PMID 28001369, 29154799].